Organism: Homo sapiens

Subunits:
F-box/WD repeat-containing protein 1A (BTRC, UniProt Q9Y297). Substrate recognition component of a SCF (SKP1-CUL1-F-box protein) E3 ubiquitin-protein ligase complex which mediates the ubiquitination and subsequent proteasomal degradation of target proteins. Recognizes and binds to phosphorylated target proteins. SCF(BTRC) mediates the ubiquitination of CTNNB1 and participates in Wnt signaling. SCF(BTRC) mediates the ubiquitination of NFKBIA, NFKBIB and NFKBIE; the degradation frees the associated NFKB1 to translocate into the nucleus and to activate transcription. Ubiquitination of NFKBIA occurs at 'Lys-21' and 'Lys-22'. SCF(BTRC) mediates the ubiquitination of phosphorylated NFKB1/nuclear factor NF-kappa-B p105 subunit, ATF4, CDC25A, DLG1, FBXO5, PER1, SMAD3, SMAD4, SNAI1 and probably NFKB2. Has an essential role in the control of the clock-dependent transcription via degradation of phosphorylated PER1 and PER2. May be involved in ubiquitination and subsequent proteasomal degradation through a DBB1-CUL4 E3 ubiquitin-protein ligase. Required for activation of NFKB-mediated transcription by IL1B, MAP3K14, MAP3K1, IKBKB and TNF. Required for proteolytic processing of GLI3.
Cullin-1 (CUL1, UniProt Q13616). Core component of multiple cullin-RING-based SCF (SKP1-CUL1-F-box protein) E3 ubiquitin-protein ligase complexes, which mediate the ubiquitination of proteins involved in cell cycle progression, signal transduction and transcription. In the SCF complex, serves as a rigid scaffold that organizes the SKP1-F-box protein and RBX1 subunits. May contribute to catalysis through positioning of the substrate and the ubiquitin-conjugating enzyme. The E3 ubiquitin-protein ligase activity of the complex is dependent on the neddylation of the cullin subunit and exchange of the substrate recognition component is mediated by TIP120A/CAND1. The functional specificity of the SCF complex depends on the F-box protein as substrate recognition component. SCF(BTRC) and SCF(FBXW11) direct ubiquitination of CTNNB1 and participate in Wnt signaling. SCF(FBXW11) directs ubiquitination of phosphorylated NFKBIA. SCF(BTRC) directs ubiquitination of NFKBIB, NFKBIE, ATF4, SMAD3, SMAD4, CDC25A, FBXO5 and probably NFKB2. SCF(SKP2) directs ubiquitination of phosphorylated CDKN1B/p27kip and is involved in regulation of G1/S transition. SCF(SKP2) directs ubiquitination of ORC1, CDT1, RBL2, ELF4, CDKN1A, RAG2, FOXO1A, and probably MYC and TAL1. SCF(FBXW7) directs ubiquitination of cyclin E, NOTCH1 released notch intracellular domain (NICD), and probably PSEN1. SCF(FBXW2) directs ubiquitination of GCM1. SCF(FBXO32) directs ubiquitination of MYOD1. SCF(FBXO7) directs ubiquitination of BIRC2 and DLGAP5. SCF(FBXO33) directs ubiquitination of YBX1. SCF(FBXO1) directs ubiquitination of BCL6 and DTL but does not seem to direct ubiquitination of TP53. SCF(BTRC) mediates the ubiquitination of NFKBIA at 'Lys-21' and 'Lys-22'; the degradation frees the associated NFKB1-RELA dimer to translocate into the nucleus and to activate transcription. SCF(CCNF) directs ubiquitination of CCP110. SCF(FBXL3) and SCF(FBXL21) direct ubiquitination of CRY1 and CRY2. SCF(FBXO9) direct ubiquitination of TTI1 and TELO2. SCF(FBXO10) directs ubiquitination of BCL2.
E3 ubiquitin-protein ligase RBX1 (RBX1, UniProt P62877), EC 6.3.2.-. E3 ubiquitin ligase component of multiple cullin-RING-based E3 ubiquitin-protein ligase complexes which mediate the ubiquitination and subsequent proteasomal degradation of target proteins, including proteins involved in cell cycle progression, signal transduction, transcription and transcription-coupled nucleotide excision repair. The functional specificity of the E3 ubiquitin-protein ligase complexes depends on the variable substrate recognition components. As a component of the CSA complex promotes the ubiquitination of ERCC6 resulting in proteasomal degradation. Through the RING-type zinc finger, seems to recruit the E2 ubiquitination enzyme, like CDC34, to the complex and brings it into close proximity to the substrate. Probably also stimulates CDC34 autoubiquitination. May be required for histone H3 and histone H4 ubiquitination in response to ultraviolet and for subsequent DNA repair. Promotes the neddylation of CUL1, CUL2, CUL4 and CUL4 via its interaction with UBE2M. Involved in the ubiquitination of KEAP1, ENC1 and KLHL41. In concert with ATF2 and CUL3, promotes degradation of KAT5 thereby attenuating its ability to acetylate and activate ATM.
S-phase kinase-associated protein 1 (SKP1, UniProt P63208). Essential component of the SCF (SKP1-CUL1-F-box protein) ubiquitin ligase complex, which mediates the ubiquitination of proteins involved in cell cycle progression, signal transduction and transcription. In the SCF complex, serves as an adapter that links the F-box protein to CUL1. The functional specificity of the SCF complex depends on the F-box protein as substrate recognition component. SCF(BTRC) and SCF(FBXW11) direct ubiquitination of CTNNB1 and participate in Wnt signaling. SCF(FBXW11) directs ubiquitination of phosphorylated NFKBIA. SCF(BTRC) directs ubiquitination of NFKBIB, NFKBIE, ATF4, SMAD3, SMAD4, CDC25A, FBXO5 and probably NFKB2. SCF(SKP2) directs ubiquitination of phosphorylated CDKN1B/p27kip and is involved in regulation of G1/S transition. SCF(SKP2) directs ubiquitination of ORC1, CDT1, RBL2, ELF4, CDKN1A, RAG2, FOXO1A, and probably MYC and TAL1. SCF(FBXW7) directs ubiquitination of cyclin E, NOTCH1 released notch intracellular domain (NICD), and probably PSEN1. SCF(FBXW2) directs ubiquitination of GCM1. SCF(FBXO32) directs ubiquitination of MYOD1. SCF(FBXO7) directs ubiquitination of BIRC2 and DLGAP5. SCF(FBXO33) directs ubiquitination of YBX1. SCF(FBXO11) directs ubiquitination of BCL6 and DTL but does not seem to direct ubiquitination of TP53. SCF(BTRC) mediates the ubiquitination of NFKBIA at 'Lys-21' and 'Lys-22'; the degradation frees the associated NFKB1-RELA dimer to translocate into the nucleus and to activate transcription. SCF(CCNF) directs ubiquitination of CCP110. SCF(FBXL3) and SCF(FBXL21) direct ubiquitination of CRY1 and CRY2. SCF(FBXO9) direct ubiquitination of TTI1 and TELO2. SCF(FBXO10) direct ubiquitination of BCL2.
Mothers against decapentaplegic homolog 3 (SMAD3, UniProt P84022). Receptor-regulated SMAD (R-SMAD) that is an intracellular signal transducer and transcriptional modulator activated by TGF-beta (transforming growth factor) and activin type 1 receptor kinases. Binds the TRE element in the promoter region of many genes that are regulated by TGF-beta and, on formation of the SMAD3/SMAD4 complex, activates transcription. Also can form a SMAD3/SMAD4/JUN/FOS complex at the AP-1/SMAD site to regulate TGF-beta-mediated transcription. Has an inhibitory effect on wound healing probably by modulating both growth and migration of primary keratinocytes and by altering the TGF-mediated chemotaxis of monocytes. This effect on wound healing appears to be hormone-sensitive. Regulator of chondrogenesis and osteogenesis and inhibits early healing of bone fractures. Positively regulates PDPK1 kinase activity by stimulating its dissociation from the 14-3-3 protein YWHAQ which acts as a negative regulator.

Enzyme or complex: Ubiquitin E3 ligase (SMAD3, BTRC, CUL1, SKP1A, RBX1)